Reaction: L-alanine (MNXM1105732) + hydrogen sulfide (MNXM1366460) + NADP(+) (MNXM5) = L-cysteine (MNXM738068) + NADPH (MNXM738702)
Mass and charge balanced.
Compounds:
- L-alanine (MNXM1105732; chebi:57972), C3H7NO2, charge 0, SMILES C[C@H]([NH3+])C(=O)[O-]
- hydrogen sulfide (MNXM1366460; chebi:29919), HS, charge -1, SMILES [H][S-]
- NADP(+) (MNXM5; chebi:58349), C21H25N7O17P3, charge -3, SMILES NC(=O)C1=CC=C[N+]([C@@H]2O[C@H](COP(=O)([O-])OP(=O)([O-])OC[C@H]3O[C@@H](N4C=NC5=C4N=CN=C5N)[C@H](OP(=O)([O-])[O-])[C@@H]3O)[C@@H](O)[C@H]2O)=C1
- L-cysteine (MNXM738068; chebi:35235), C3H7NO2S, charge 0, SMILES [NH3+][C@@H](CS)C(=O)[O-]
- NADPH (MNXM738702; chebi:57783), C21H26N7O17P3, charge -4, SMILES NC(=O)C1=CN([C@@H]2O[C@H](COP(=O)([O-])OP(=O)([O-])OC[C@H]3O[C@@H](N4C=NC5=C4N=CN=C5N)[C@H](OP(=O)([O-])[O-])[C@@H]3O)[C@@H](O)[C@H]2O)C=CC1

The same reaction in each source database:
- BiGG: L-Alanine + Hydrogen sulfide + Nicotinamide adenine dinucleotide phosphate = L-Cysteine + H+ + Nicotinamide adenine dinucleotide phosphate - reduced

Names: Cysteine lyase (nadph)

Source identifiers: BiGG CYSLY3
MetaNetX MNXR97005
